NR1H2: pathway-derived functional interactions
Reactome functional interaction network. Organism: Homo sapiens.

NR1H2 acts on [activation] MYLIP, RPS27A, UBA52, UBB, UBC, VLDLR.
NR1H2 inhibits (-) and is acted on by [activation, inhibition, same complex, shared input] MED1, NCOA1.
NR1H2 inhibits (-) and is acted on by [activation, inhibition] CARM1, CHD9, CREBBP, HELZ2, NCOA2, NCOA6, PPARA, SMARCD3, TGS1.
NR1H2 is acted on by [activation, same complex] RXRA, TBL1X, TBL1XR1.
NR1H2 is acted on by [catalysis] HDAC4.
NR1H2 is acted on by [expression control] ELK4, GABPA, SRF, STAT1.
NR1H2 is functionally linked, without direction, to [same complex, shared input] ABCA1, EP300, GPS2, KDM1A, KDM1B, KDM3A, KDM4A, NCOR1, NCOR2, NRIP1.
NR1H2 is functionally linked, without direction, to [same complex] HDAC3, RXRB, RXRG.
NR1H2 is functionally linked, without direction, to [shared input] SUMO2, SUMO3, UBE2I.